Urokinase alfa (USAN/INN)
KEGG drug D06270
Also called: r-UK (TN)

[Efficacy]
* Fibrinolytic, Thrombolytic, Urokinase plasminogen activator (u-PA)

[Class]
* Blood modifier agent
* DG01950  Antithrombotic agent
* DG01707  Fibrinolytic
* DG01701  Urokinase-type plasminogen activator

[Classification]
* Anatomical Therapeutic Chemical (ATC) classification > B BLOOD AND BLOOD FORMING ORGANS > B01 ANTITHROMBOTIC AGENTS > B01A ANTITHROMBOTIC AGENTS > B01AD Enzymes > B01AD04 Urokinase
* Drug groups > Blood modifier agent > DG01950  Antithrombotic agent > DG01707  Fibrinolytic > DG01701  Urokinase-type plasminogen activator > DG00162  Urokinase

[Comment]
* urokinase plasminogen activator (u-PA) [EC:3.4.21.73]
* ATC code: B01AD04
* Chemical structure group: DG00162
* Product (DG00162): D03341<JP>

[Cross-references]
* CAS: 99821-47-3
* PubChem: 47207928
